One subsystem of iACB23LX: Novel high-quality model of A. baumannii ATCC 17978 (BioModels MODEL2309120001), a genome-scale metabolic model of Acinetobacter baumannii ATCC 17978: 5 reactions and 6 genes.

1. Acetate kinase, EC 2.7.2.1, 2.7.2.15
   Acetate + ATP <=> Acetyl phosphate + ADP  (cytosol)
   Genes: YP_001083539.1
   Rhea 11352, 11353; KEGG R00315; MetaNetX MNXR95269

2. Phosphotransacetylase, EC 2.3.1.8
   Acetyl-CoA + Phosphate <=> Acetyl phosphate + CoA  (cytosol)
   Genes: YP_001083538.1 or YP_001085362.2
   Rhea 19521, 19522; KEGG R00230; MetaNetX MNXR103319

3. Glutamate dehydrogenase (NAD), EC 1.4.1.2, 1.4.1.3, 1.4.1.4
   L-Glutamate + H2O + NAD+ <=> 2-Oxoglutarate + 2 H+ + NADH + Ammonia  (cytosol)
   Genes: YP_001084060.1 or YP_001086133.1
   Rhea 15133, 15134; KEGG R00243; MetaNetX MNXR100085

4. Taurine dioxygenase, EC 1.14.11.17
   2-Oxoglutarate + O2 + Taurine => Aminoacetaldehyde + CO2 + H+ + Sulfite + Succinate  (cytosol)
   Genes: YP_001084475.1
   Rhea 15909, 15910; KEGG R05320; MetaNetX MNXR104730

5. Sulfinoalanine decarboxylase, EC 4.1.1.15, 4.1.1.29
   L-Cysteate + H+ => CO2 + Taurine  (cytosol)
   Rhea 25221, 25222; KEGG R01682; MetaNetX MNXR101032

Subsystem: Taurine and hypotaurine metabolism